Curated chemical-gene interactions, Comparative Toxicogenomics Database
Organism: Homo sapiens

The compound results in increased phosphorylation of protein:
- EGFR, PLCG1, STAT1, STAT3, STAT5A, STAT5B (PMID 19166869)

The compound results in increased expression of mRNA:
- HRAS, NQO1 (PMID 11008122)

The compound affects the localization of protein:
- STAT5A (PMID 19166869)

Interactions in context:
- AKR1A1 protein results in increased reduction of and affects the activity of the compound (PMID 21910479)
- AKR1B10 protein results in increased reduction of and affects the activity of the compound (PMID 21910479)
- AKR1C1 protein results in increased reduction of and affects the activity of the compound (PMID 21910479)
- AKR1C2 protein results in increased reduction of and affects the activity of the compound (PMID 21910479)
- AKR1C3 protein results in increased reduction of and affects the activity of the compound (PMID 21910479)
- [AKR1C3 protein results in increased reduction of and affects the activity of the compound] which results in decreased abundance of Oxygen (PMID 21910479)
- [AKR1C3 protein results in increased reduction of and affects the activity of the compound] which results in increased chemical synthesis of Hydrogen Peroxide (PMID 21910479)
- [AKR1C3 protein results in increased reduction of and affects the activity of the compound] which results in increased chemical synthesis of Superoxides (PMID 21910479)
- [AKR7A2 protein co-treated with NADP] results in increased reduction of and affects the activity of the compound (PMID 21910479)
- [[CYP2S1 protein co-treated with cumene hydroperoxide] results in increased oxidation of Benzo(a)pyrene] which results in increased abundance of the compound (PMID 19713358)
- [[CYP2S1 protein co-treated with Hydrogen Peroxide] results in increased oxidation of Benzo(a)pyrene] which results in increased abundance of the compound (PMID 19713358)
- [NQO1 protein co-treated with NADP] results in increased reduction of and affects the activity of the compound (PMID 21910479)
- POR protein results in increased activity of the compound (PMID 9703276)

Effects on cell and tissue processes:
- the compound affects reactive oxygen species metabolic process, in Endothelial Cells, Cell Line (PMID 31953210)
- [the compound affects reactive oxygen species metabolic process] which results in increased abundance of Hydrogen Peroxide, in Endothelial Cells, Cell Line (PMID 31953210)
- [the compound affects reactive oxygen species metabolic process] which results in increased abundance of Superoxides, in Endothelial Cells, Cell Line (PMID 31953210)
- the compound affects superoxide anion generation, in Endothelial Cells, Cell Line (PMID 31953210)
- [the compound affects superoxide anion generation] which results in increased abundance of Superoxides, in Endothelial Cells, Cell Line (PMID 31953210)

Compound: benzo(a)pyrene-3,6-quinone (MeSH C018003)
